receptor protein-tyrosine kinase (EC 2.7.10.1): catalytic mechanism

Phosphorylated insulin receptor tyrosine kinase from Homo sapiens catalyses the phosphorylation of Tyr on intracellular proteins that are related to the STATK pathway. The phosphoryl group is transferred from ATP to form ADP. On carrying out this function, the enzyme activates the signalling cascade inside the cell. Insulin receptor tyrosine kinase is thought to have a restricted range of protein substrates, with a consensus YMXM phosphorylation motif having been defined [PMID:17085043]. There are two alternative mechanisms suggested for this enzyme, and there is still some debate as to whether this enzyme works via the associative (SN2-type) mechanism or the dissociative (SN1-type) mechanism. However, experimental and QM/MM studies, as well as crystallographic evidence, seems to support the dissociative mechanism [PMID:17085043, PMID:16023488, PMID:19334696 and Pichierri et al.].
Reference protein: Insulin receptor, INSR (P06213) of Homo sapiens (Human)
Reaction: ATP(4-) (CHEBI:30616) + L-tyrosine residue (CHEBI:46858) => ADP(3-) (CHEBI:456216) + L-tyrosine-O-phosphate(2-) residue (CHEBI:82620) + hydron (CHEBI:15378)

Catalytic residues:
- Asp1177 (Asp1150 in PDB 1ir3 chain A, CATH 1.10.510.10): metal ligand
- Asn1164 (Asn1137 in PDB 1ir3 chain A, CATH 1.10.510.10): metal ligand
- Asp1159 (Asp1132 in PDB 1ir3 chain A, CATH 1.10.510.10): increase nucleophilicity, proton acceptor, proton donor, steric role
- Arg1163 (Arg1136 in PDB 1ir3 chain A, CATH 1.10.510.10): electrostatic stabiliser, increase electrophilicity, promote heterolysis

Mechanism proposal 1 (rating 3 of 3): The entry represents the proposed dissociative (SN1-type) mechanism. Here a metaphosphate anion is eliminated from the ATP substrate in an intramolecular elimination. This extremely reactive intermediate then attacks the protein tyrosine substrate in an addition reaction with concomittant deprotonation of the hydroxyl by the metaphosphate anion.
Step 1. The gamma phosphate of the ATP substrate eliminates itself in a heterolysis, resulting in the transfer of a proton from the gamma phosphate to the beta phosphate and formation of ADP and the highly reactive metaphosphate anion. It should be noted that whilst the metaphosphate (PO3-) ion is very reactive and not yet observed in enzymatic phosphoryl transfer reactions, there is indirect evidence of its existence through the use of AlF3 and BeF3 mimics, as well as computational studies [doi:10.1016/s0166-1280(02)00651-6].
Step 2. The protein tyrosine initiated a nucleophilic attack on the metaphosphate intermediate in an addition reaction, the resulting species then deprotonates the tyrosine phenol group to form the final product.
Chemical components: bimolecular nucleophilic addition, intermediate terminated, overall product formed, native state of enzyme regenerated, rate-determining step, dephosphorylation, heterolysis, overall reactant used, intermediate formation, proton transfer
References: Protein tyrosine kinase–substrate interactions (PMID:17085043); Bisubstrate analog probes for the insulin receptor protein tyrosine kinase: Molecular yardsticks for analyzing catalytic mechanism and inhibitor design (PMID:16023488); doi:10.1016/s0166-1280(02)00651-6; A computational study of the phosphorylation mechanism of the insulin receptor tyrosine kinase. (PMID:19334696)

Mechanism proposal 2 (rating 2 of 3): This entry represents the associative (SN2-type) mechanism. Here Asp1132 deprotonates the substrate Tyr hydroxide, activating it for nucleophilic attack on the gamma phosphate of ATP, which forms a pentavalent transition state. The transition state is stabilised by hydrogen bonding to Arg 1136. The leaving group is protonated by the protonated Asp 1132, assisted by the interaction of Mg(II) which serves to make the oxygen lone pair more available for protonation.
Step 1. Asp11592 deprotonates the substrate Tyr hydroxide, activating it for nucleophilic attack on the gamma phosphate of ATP, which forms a pentavalent transition state. The transition state is stabilised by hydrogen bonding to Arg 1163.
Step 2. The leaving group is protonated by the protonated Asp 1159, assisted by the interaction of Mg(II) which serves to make the oxygen lone pair more available for protonation.
Chemical components: bimolecular nucleophilic addition, overall product formed, native state of enzyme regenerated, unimolecular elimination by the conjugate base, overall reactant used, intermediate formation, proton transfer
